Biomass Reaction in Methanothermobacter marburgensis str. Marburg
Subsystem of Casini2022 - Methanothermobacter marburgensis Marburg (BioModels MODEL2211290003), a genome-scale metabolic model of Methanothermobacter marburgensis str. Marburg. It holds 8 reactions.

1. protein synthesis biomass rxn (MM) (PROTEIN_MM)
   0.8182 L-Alanine + 0.4712 L-Arginine + 0.4394 L-Aspartate + 0.417 L-Asparagine + 0.1431 L-Cysteine + 0.5363 L-Glutamate + 0.3979 L-Glutamine + 0.8988 Glycine + 0.192 L-Histidine, glyoxaline-5-alanine + 0.5372 L-Isoleucine, 2-Amino-3-methylvaleric acid + 0.8065 L-Leucine + 0.5829 L-Lysine, 2,6-Diaminohexanoic acid + 0.2426 L-Methionine + 0.3391 L-Phenylalanine + 0.3685 L-Proline + 0.4517 L-Serine + 0.4574 L-Threonine + 0.0842 L-Tryptophan + 0.2674 L-Tyrosine + 0.6883 L-Valine + 39.5203 ATP + 39.5203 H2O -> Protein (biomass rxn) + 39.5203 ADP + 39.5203 Phosphate + 39.5203 Intracellular proton, H+_c  (cytosol)

2. sum biomass rxn (MM) (BIOMASS_MM)
   0.72 Protein (biomass rxn) + 0.012 DNA (biomass rxn) + 0.073 RNA (biomass rxn) + 0.009 Soluble Molecule Pool (biomass rxn) + 0.16 Cell Wall (biomass rxn) + 0.026 Lipid (biomass rxn) -> Biomass: total  (cytosol)

3. biomass transport (MM) (BIOMASSt_MM)
   Biomass: total [cytosol] -> biomass (Extracellular) [extracellular]

4. dna synthesis biomass rxn (MM) (DNA_MM)
   0.8343 dATP, 2'-Deoxyadenosine 5'-triphosphate, Deoxyadenosine 5'-triphosphate, Deoxyadenosine triphosphate + 0.8343 dTTP, Deoxythymidine triphosphate, Deoxythymidine 5'-triphosphate, TTP + 0.7904 dGTP, 2'-Deoxyguanosine 5'-triphosphate, Deoxyguanosine 5'-triphosphate, Deoxyguanosine triphosphate + 0.7904 dCTP, Deoxycytidine 5'-triphosphate, Deoxycytidine triphosphate, 2'-Deoxycytidine 5'-triphosphate + 4.4355 ATP + 4.4355 H2O -> 4.4355 ADP + 4.4355 Phosphate + 4.4355 Intracellular proton, H+_c + 3.2495 Diphosphate + DNA (biomass rxn)  (cytosol)

5. rna synthesis biomass rxn (MM) (RNA_MM)
   1.9886 ATP + 0.6884 Cytidine triphosphate + 0.9297 Guanosine 5'-triphosphate + 0.762 UTP, Uridine 5'-triphosphate, Uridine triphosphate + 1.2615 H2O -> RNA (biomass rxn) + 1.2615 ADP + 1.2615 Phosphate + 3.1072 Diphosphate + 1.2615 Intracellular proton, H+_c  (cytosol)

6. smp synthesis biomass rxn (MM) (SMP_MM)
   0.0308 Coenzyme F430 (oxidized) + 0.3647 Putrescine, 1,4-Butanediamine, 1,4-Diaminobutane, Tetramethylenediamine, Butane-1,4-diamine + 0.0253 coenzyme F390-A (adenosine) + 0.0249 coenzyme F390-G (guanosine) + 0.0361 oxidized coenzyme F420 (8-hydroxy-5-deazaflavin) + 0.0542 Oxidized Coenzyme F420-0 + 0.0434 Coenzyme F420-1 + 0.0816 coenzyme B, HTP + 0.0306 siroheme + 0.0177 Adenosylcobalamin-HBI + 0.0364 Coenzyme A, CoA-SH + 0.0419 NAD+ + 0.0419 NADH + 0.0375 NADP+, coenzyme II + 0.0375 NADPH + 0.1142 Biotin, Vitamin H, Coenzyme R + 0.074 RIBOFLAVIN + 0.1967 coenzyme M, 2-mercaptoethanesulfonate, 2-mercaptoethanesulphonic acid + 0.0359 5,6,7,8-Tetrahydromethanopterin, tetrahydromethanopterin, THMPT + 0.0373 Methanofuran A + 0.0708 Molybdopterin + 0.0355 FAD + 0.0656 Thiamine diphosphate, Thiamin pyrophosphate, TPP, ThPP + 0.2143 Nickel ion, Ni2+_c + 0.4713 Cobalt ion, Co2+_c + 0.4975 Iron II ion, Fe2+_c + 0.4247 Zinc cation, Zn2+_c + 1.1429 Magnesium cation, Mg2+_c + 0.6931 Calcium cation Ca2+_c + 0.7105 Potassium cation, K+_c + 0.1737 Molybdate ion, MoO42-_c + 0.1121 Tungstate, WO42-_c + 0.0321 Guanylyl molybdenum cofactor, Molybdopterin guanine dinucleotide + 0.1133 Pyridoxal 5'-phosphate (PLP) + 0.0695 S-Adenosyl-L-methionine, SAM + 0.0613 flavin mononucleotide -> Soluble Molecule Pool (biomass rxn)  (cytosol)

7. lipid synthesis biomass rxn (MM) (LIPID_MM)
   0.022 2,3-O-phytanyl-sn-glycero-1-phosphoserine, saturated archaetidylserine + 0.0215 saturated archaetidylethanolamine (PE) PE-AR + 0.003 saturated archaetidylinositol, 2,3-O-phytanyl-sn-glycero-1-phospho-myo-inositol, (PI saturated) + 0.0002 2,3-di-O-phytanyl-sn-glycerol-1-phospho-3'-sn-glycerol, saturated archaetidylglycerol, gGG-AR + 0.0714 saturated dephosphorylated archaeol (sat archaeol, core archaeol), and de-CMPed (just an OH group) + 0.2645 monoglucosylarchaeol (MGA), G-AR + 0.3169 Diglucosylarchaeol (DGA), 2G-AR + 0.052 deoxyglycosyl-archaeol, deoxyG-AR + 0.0351 Caldarchaeol, dibiphytanyldiglyceroltetraether, core GDGT + 0.0294 alpha-D-glucosylcaldarchaeol, monoglucosyl-caldarchaeol, G-GDGT + 0.0273 Gentiobiosyl-caldarchaeol, 2G-GDGT + 0.0457 sn-Caldarchaeo-1-phosphoethanolamine (PE-GDGT) + 0.0062 2x sn-Caldarchaeo-1-phosphoethanolamine (PE PE-GDGT) + 0.0187 saturated archaetidylinositol and archaeol, PI-GDGT + 0.0233 saturated archaetidylinositol and Diglucosylarchaeol (DGA), 2G PI + 0.0169 monoglucosylarchaeol (MGA) and saturated archaetidylethanolamine (PE) + 0.0251 Diglucosylarchaeol (DGA) and saturated archaetidylethanolamine (PE), 2G PE (GDGT) -> Lipid (biomass rxn)  (cytosol)

8. cell wall synthesis biomass rxn (MM) (CELLWALL_MM)
   0.5709 pseudomurein with galactosamine only -> Cell Wall (biomass rxn)  (cytosol)